# Cthrc1
Organism: Mus musculus
Protein name: Collagen triple helix repeat-containing protein 1

Receptors in cell-cell communication lists:
Fzd3 (Frizzled-3): listed by Baccin 2020, Cain 2020, CellTalkDB, ConnectomeDB2025, LIANA mouse consensus, OmniPath ligrecextra, Skelly 2018; inferred from the human pair; secreted ligand; curators' verdict: not expressed; PMID 18606138
Fzd5 (Frizzled-5): listed by Cain 2020, CellTalkDB, ConnectomeDB2025, LIANA mouse consensus, OmniPath ligrecextra, Skelly 2018; inferred from the human pair; PMID 18606138
Fzd6 (Frizzled-6): listed by Cain 2020, CellTalkDB, ConnectomeDB2025, LIANA mouse consensus, OmniPath ligrecextra, Skelly 2018; inferred from the human pair; PMID 18606138
Ror2 (Tyrosine-protein kinase transmembrane receptor ROR2): listed by ConnectomeDB2025, LIANA mouse consensus; PMID 18606138